iECO26_1355: Purine and Pyrimidine Biosynthesis
Organism: Escherichia coli O26:H11 str. 11368
26 reactions and 22 genes.

1. Phosphoribosylaminoimidazole carboxylase (mutase rxn) (AIRC3), EC 5.4.99.18
   5-amino-1-(5-phospho-D-ribosyl)imidazole-4-carboxylate ⇌ 5-phosphoribosyl-5-carboxyaminoimidazole  (cytosol)
   Genes: purE [ECO26_0556]
   Rhea 13194, 13196; KEGG R07405; MetaNetX MNXR95645

2. Aspartate carbamoyltransferase (ASPCT), EC 2.1.3.2
   L-Aspartate + Carbamoyl phosphate → N-Carbamoyl-L-aspartate + H+ + Phosphate  (cytosol)
   Genes: (pyrI [ECO26_5415] and pyrB [ECO26_5416]) or pyrB [ECO26_5416]
   Rhea 20015, 20014; KEGG R01397; MetaNetX MNXR96080

3. Dihydroorotase (DHORTS), EC 3.5.2.3
   (S)-Dihydroorotate + H2O ⇌ N-Carbamoyl-L-aspartate + H+  (cytosol)
   Genes: pyrC [ECO26_1395]
   Rhea 24296, 24298; KEGG R01993; MetaNetX MNXR97428

4. Dihydoorotic acid dehydrogenase (quinone8) (DHORD2)
   (S)-Dihydroorotate + Ubiquinone-8 → Orotate + Ubiquinol-8  (cytosol)
   Genes: pyrD [ECO26_1072]
   Rhea 28689, 28688; MetaNetX MNXR97418

5. Orotate phosphoribosyltransferase (ORPT), EC 2.4.2.10
   Orotidine 5'-phosphate + Diphosphate ⇌ Orotate + 5-Phospho-alpha-D-ribose 1-diphosphate  (cytosol)
   Genes: pyrE [ECO26_4958]
   Rhea 10381, 10383; KEGG R01870; MetaNetX MNXR102231

6. Glutamine phosphoribosyldiphosphate amidotransferase (GLUPRT), EC 2.4.2.14
   L-Glutamine + H2O + 5-Phospho-alpha-D-ribose 1-diphosphate → L-Glutamate + Diphosphate + 5-Phospho-beta-D-ribosylamine  (cytosol)
   Genes: purF [ECO26_3300]
   Rhea 14905, 14908; KEGG R01072; MetaNetX MNXR100287

7. Phosphoribosylglycinamide synthase (PRAGSr), EC 6.3.4.13
   ATP + Glycine + 5-Phospho-beta-D-ribosylamine ⇌ ADP + N1-(5-Phospho-D-ribosyl)glycinamide + H+ + Phosphate  (cytosol)
   Genes: purD [ECO26_5114]
   KEGG R04144; MetaNetX MNXR103139

8. Phosphoribosylglycinamide formyltransferase (GARFT), EC 2.1.2.2
   10-Formyltetrahydrofolate + N1-(5-Phospho-D-ribosyl)glycinamide ⇌ N2-Formyl-N1-(5-phospho-D-ribosyl)glycinamide + H+ + 5,6,7,8-Tetrahydrofolate  (cytosol)
   Genes: purN [ECO26_3547]
   Rhea 15053, 15054; KEGG R04325; MetaNetX MNXR99623

9. Phosphoribosylformylglycinamidine synthase (PRFGS), EC 6.3.5.3
   ATP + N2-Formyl-N1-(5-phospho-D-ribosyl)glycinamide + L-Glutamine + H2O → ADP + 2-(Formamido)-N1-(5-phospho-D-ribosyl)acetamidine + L-Glutamate + H+ + Phosphate  (cytosol)
   Genes: purL [ECO26_3604]
   Rhea 17132, 17129; MetaNetX MNXR138721

10. Phosphoribosylaminoimidazole synthase (PRAIS), EC 6.3.3.1
   ATP + 2-(Formamido)-N1-(5-phospho-D-ribosyl)acetamidine → ADP + 5-amino-1-(5-phospho-D-ribosyl)imidazole + 2 H+ + Phosphate  (cytosol)
   Genes: purM [ECO26_3546]
   Rhea 23033, 23032; MetaNetX MNXR138720

11. Phosphoribosylaminoimidazole carboxylase (AIRC2), EC 6.3.4.18
   5-amino-1-(5-phospho-D-ribosyl)imidazole + ATP + Bicarbonate → 5-phosphoribosyl-5-carboxyaminoimidazole + ADP + H+ + Phosphate  (cytosol)
   Genes: purK [ECO26_0555]
   Rhea 19318, 19320; MetaNetX MNXR95644

12. Phosphoribosylaminoimidazolecarboxamide formyltransferase (AICART), EC 2.1.2.3
   10-Formyltetrahydrofolate + 5-Amino-1-(5-Phospho-D-ribosyl)imidazole-4-carboxamide ⇌ 5-Formamido-1-(5-phospho-D-ribosyl)imidazole-4-carboxamide + 5,6,7,8-Tetrahydrofolate  (cytosol)
   Genes: purH [ECO26_5115]
   Rhea 22192, 22193; KEGG R04560; MetaNetX MNXR95639

13. IMP cyclohydrolase (IMPC), EC 2.1.2.3, 3.5.4.10
   H2O + IMP ⇌ 5-Formamido-1-(5-phospho-D-ribosyl)imidazole-4-carboxamide  (cytosol)
   Genes: purH [ECO26_5115]
   Rhea 18446, 18445; KEGG R01127; MetaNetX MNXR100783

14. GAR transformylase-T (GART), EC 2.1.2.-
   ATP + Formate + N1-(5-Phospho-D-ribosyl)glycinamide → ADP + N2-Formyl-N1-(5-phospho-D-ribosyl)glycinamide + H+ + Phosphate  (cytosol)
   Genes: purT [ECO26_2687]
   Rhea 24830, 24832; KEGG R06974; MetaNetX MNXR100042

15. Dihydroorotic acid (menaquinone-8) (DHORD5)
   (S)-Dihydroorotate + Menaquinone 8 → Menaquinol 8 + Orotate  (cytosol)
   Genes: pyrD [ECO26_1072]
   Rhea 29200, 29201; MetaNetX MNXR97421

16. CTP synthase (glutamine) (CTPS2), EC 6.3.4.2
   ATP + L-Glutamine + H2O + UTP → ADP + CTP + L-Glutamate + 2 H+ + Phosphate  (cytosol)
   Genes: pyrG [ECO26_3850]
   Rhea 26427, 26429; KEGG R00573; MetaNetX MNXR96945

17. Orotidine-5'-phosphate decarboxylase (OMPDC), EC 4.1.1.23
   H+ + Orotidine 5'-phosphate → CO2 + UMP  (cytosol)
   Genes: pyrF [ECO26_1847]
   Rhea 11597, 11599; KEGG R00965; MetaNetX MNXR102190

18. Phosphoribosylaminoimidazolesuccinocarboxamide synthase (PRASCSi_copy1), EC 6.3.2.6
   5-amino-1-(5-phospho-D-ribosyl)imidazole-4-carboxylate + L-Aspartate + ATP → (S)-2-[5-Amino-1-(5-phospho-D-ribosyl)imidazole-4-carboxamido]succinate + ADP + H+ + Phosphate  (cytosol)
   Genes: purC [ECO26_3522]
   Rhea 22631, 22628; KEGG R04591; MetaNetX MNXR108987

19. Adenylosuccinate lyase (ADSL2r), EC 4.3.2.2
   (S)-2-[5-Amino-1-(5-phospho-D-ribosyl)imidazole-4-carboxamido]succinate ⇌ 5-Amino-1-(5-Phospho-D-ribosyl)imidazole-4-carboxamide + Fumarate  (cytosol)
   Genes: purB [ECO26_1665]
   Rhea 23920, 23923; KEGG R04559; MetaNetX MNXR108966

20. Adenylsuccinate lyase (ADSL1r), EC 4.3.2.2
   N6-(1,2-Dicarboxyethyl)-AMP ⇌ AMP + Fumarate  (cytosol)
   Genes: purB [ECO26_1665]
   Rhea 16854, 16853; KEGG R01083; MetaNetX MNXR95493

21. Fumarate dependent DHORD (DHORDfum), EC 1.3.98.1
   (S)-Dihydroorotate + Fumarate → Orotate + Succinate  (cytosol)
   Rhea 30059, 30060; KEGG R01867; MetaNetX MNXR97425

22. Phosphoribosylaminoimidazolesuccinocarboxamide synthase (PRASCSi_copy2), EC 6.3.2.6
   5-amino-1-(5-phospho-D-ribosyl)imidazole-4-carboxylate + L-Aspartate + ATP ⇌ (S)-2-[5-Amino-1-(5-phospho-D-ribosyl)imidazole-4-carboxamido]succinate + ADP + H+ + Phosphate  (cytosol)
   Genes: purC [ECO26_3522]
   Rhea 22631, 22628; KEGG R04591; MetaNetX MNXR108987

23. Adenylosuccinate synthase (ADSS), EC 6.3.4.4
   L-Aspartate + GTP + IMP → N6-(1,2-Dicarboxyethyl)-AMP + GDP + 2 H+ + Phosphate  (cytosol)
   Genes: purA [ECO26_5343]
   Rhea 15755, 15756; KEGG R01135; MetaNetX MNXR95495

24. GMP reductase (GMPR), EC 1.7.1.7
   GMP + 2 H+ + NADPH → IMP + NADP+ + Ammonium  (cytosol)
   Genes: guaC [ECO26_0107]
   Rhea 17186, 17188; KEGG R01134; MetaNetX MNXR100382

25. IMP dehydrogenase (IMPD), EC 1.1.1.205
   H2O + IMP + NAD+ → H+ + NADH + Xanthosine 5'-phosphate  (cytosol)
   Genes: guaB [ECO26_3555]
   Rhea 11711, 11710; KEGG R01130; MetaNetX MNXR100830

26. GMP synthase (GMPS2), EC 6.3.5.2
   ATP + L-Glutamine + H2O + Xanthosine 5'-phosphate → AMP + L-Glutamate + GMP + 2 H+ + Diphosphate  (cytosol)
   Genes: guaA [ECO26_3554]
   Rhea 11680, 11682; KEGG R01231; MetaNetX MNXR100384